Zfpm2 (MGI:MGI:1334444)
Organism: Mus musculus
Type: Gene Ontology causal activity model

Annotated activities:
- Zfpm2 acts causally upstream of or within negative regulation of transcription by RNA polymerase II [PMID 12606418, PMID 17445768]
- Zfpm2 acts causally upstream of or within heart development (results in development of heart right ventricle) [PMID 16103912]
- Zfpm2 acts causally upstream of or within lung development (results in development of lung) [PMID 16103912]
- Zfpm2 acts causally upstream of or within heart development (results in development of heart) [PMID 16103912]
- Zfpm2 acts causally upstream of or within cardiac muscle tissue development (results in development of left atrium auricular region cardiac muscle) [PMID 16103912]
- Zfpm2 acts causally upstream of or within positive regulation of transcription by RNA polymerase II (input Epo) [PMID 15766748]
- Zfpm2 acts causally upstream of or within vasculogenesis [PMID 10892744]
- Zfpm2 acts causally upstream of or within vasculogenesis (occurs in left atrium auricular region cardiac muscle) [PMID 16103912]
- Zfpm2 acts causally upstream of or within not negative regulation of transcription by RNA polymerase II [PMID 17445768]
- Zfpm2 acts causally upstream of or within heart development (results in development of atrioventricular canal) [PMID 16103912]
- Zfpm2 acts causally upstream of or within in utero embryonic development [PMID 16103912]
- Zfpm2 acts causally upstream of or within heart development [PMID 10888889]
- Zfpm2 acts causally upstream of or within embryonic organ development [PMID 16103912]
- Zfpm2 acts causally upstream of or within heart development (results in development of endocardial cushion) [PMID 16103912]
- Zfpm2 has not transcription corepressor activity [PMID 17445768]
- Zfpm2 has transcription corepressor activity [PMID 12606418, PMID 17445768]
- Zfpm2 has transcription factor binding; input Gata4 [PMID 10225993, PMID 17445768]
Other statements:
- Zfpm2 (located in cytoplasm (part of spermatid)) [PMID 12213678]
- Zfpm2 (located in nucleus (part of spermatid)) [PMID 12213678]
- Zfpm2 (located in nucleus) [PMID 9927675]